Causal activity model. Organism: Mus musculus.

1. activity of Abcg2 [mutant phenotype: PMID 24727496]
   is causally upstream of or within step 2 (response to oxidative stress) [mutant phenotype: PMID 24727496]

2. response to oxidative stress
   occurs in: heart [PMID 24727496]

3. activity of Abcg2 [mutant phenotype: PMID 24727496]
   is causally upstream of or within step 4 (response to paraquat) [mutant phenotype: PMID 24727496]

4. response to paraquat
   occurs in: heart [PMID 24727496]

5. activity of Abcg2 [mutant phenotype: PMID 24727496]
   is causally upstream of or within vasculogenesis [mutant phenotype: PMID 24727496]

6. activity of Abcg2 [mutant phenotype: PMID 24727496]
   is causally upstream of or within angiogenesis [mutant phenotype: PMID 24727496]

7. activity of Abcg2 [mutant phenotype: PMID 24727496]
   is causally upstream of or within wound healing [mutant phenotype: PMID 24727496]

8. activity of Abcg2 [direct assay: PMID 24727496]
   occurs in: extracellular region [PMID 24727496]
Other statements:
- Abcg2
- heart
- molecular_function
- response to oxidative stress
- vasculogenesis

Gene products: Abcg2

Model: Abcg2 mouse PMID:24727496